O-beta-D-Glucosylzeatin (cpd02166) in ModelSEED biochemistry

formula C16H23N5O6, charge 0, mass 381.0; SMILES C/C(=C\CNc1ncnc2[nH]cnc12)CO[C@@H]1O[C@H](CO)[C@@H](O)[C@H](O)[C@H]1O; InChIKey UUPDCCPAOMDMPT-HNVSNYHQSA-N

Synonyms: (2E)-2-methyl-4-(9H-purin-6-ylamino)but-2-en-1-yl beta-D-glucopyranoside; trans-zeatin-O-glucoside; O-beta-D-Glucosyl-trans-zeatin; O-beta-D-glucosyl-trans-zeatin; trans-Zeatin-O-glucoside

KEGG C03423; MetaCyc CPD-4614; ChEBI 38266

Formed in:
- UDP-glucose + Zeatin <=> UDP + H+ + O-beta-D-Glucosylzeatin (rxn01527, EC 2.4.1.203)
- Zeatin + UDP-GLUCOSE <=> UDP + H+ + O-beta-D-Glucosylzeatin (rxn23980, EC 2.4.1.203)
Consumed in:
- O-beta-D-Glucosylzeatin + UDP-GLUCOSE <=> UDP + H+ + trans-zeatin-O-glucoside-7-N-glucoside (rxn24003, EC 2.4.1.-)
- UDP-glucose + O-beta-D-Glucosylzeatin <=> UDP + H+ + trans-zeatin-O-glucoside-7-N-glucoside (rxn24004, EC 2.4.1.-)